An enzyme

The enzyme described above: Deleted entry
EC 1.2.2.4
Class: Oxidoreductases > Acting on the aldehyde or oxo group of donors > With a cytochrome as acceptor

## Comment
* Deleted entry: carbon-monoxide dehydrogenase (cytochrome b-561). Now classified as EC 1.2.5.3, aerobic carbon monoxide dehydrogenase

## History
* EC 1.2.2.4 created 1999 (EC 1.2.3.10 created 1990, incorporated 2003), modified 2003, deleted 2020
